pathway: Purine metabolism

ModelSEED model template for human. Each reaction is followed by the functional roles that bring it into a model.

H2O + ATP => ADP + Phosphate + H+ (rxn00062; conditional)
  requires: adenosinetriphosphatase (EC 3.6.1.3) OR phospholipid-translocating ATPase (EC 3.6.3.1) OR H+-transporting two-sector ATPase (EC 3.6.3.14) OR Na+-transporting two-sector ATPase (EC 3.6.3.15) OR arsenite-transporting ATPase (EC 3.6.3.16) OR oligosaccharide-transporting ATPase (EC 3.6.3.18) OR maltose-transporting ATPase (EC 3.6.3.19) OR Mg2+-importing ATPase (EC 3.6.3.2) OR glycerol-3-phosphate-transporting ATPase (EC 3.6.3.20) OR polar-amino-acid-transporting ATPase (EC 3.6.3.21) OR nonpolar-amino-acid-transporting ATPase (EC 3.6.3.22) OR oligopeptide-transporting ATPase (EC 3.6.3.23) OR nickel-transporting ATPase (EC 3.6.3.24) OR sulfate-transporting ATPase (EC 3.6.3.25) OR nitrate-transporting ATPase (EC 3.6.3.26) OR phosphate-transporting ATPase (EC 3.6.3.27) OR phosphonate-transporting ATPase (EC 3.6.3.28) OR molybdate-transporting ATPase (EC 3.6.3.29) OR Cd2+-exporting ATPase (EC 3.6.3.3) OR Fe3+-transporting ATPase (EC 3.6.3.30) OR polyamine-transporting ATPase (EC 3.6.3.31) OR quaternary-amine-transporting ATPase (EC 3.6.3.32) OR vitamin B12-transporting ATPase (EC 3.6.3.33) OR iron-chelate-transporting ATPase (EC 3.6.3.34) OR manganese-transporting ATPase (EC 3.6.3.35) OR taurine-transporting ATPase (EC 3.6.3.36) OR guanine-transporting ATPase (EC 3.6.3.37) OR capsular-polysaccharide-transporting ATPase (EC 3.6.3.38) OR lipopolysaccharide-transporting ATPase (EC 3.6.3.39) OR Cu2+-exporting ATPase (EC 3.6.3.4) OR teichoic-acid-transporting ATPase (EC 3.6.3.40) OR heme-transporting ATPase (EC 3.6.3.41) OR beta-glucan-transporting ATPase (EC 3.6.3.42) OR peptide-transporting ATPase (EC 3.6.3.43) OR xenobiotic-transporting ATPase (EC 3.6.3.44) OR cadmium-transporting ATPase (EC 3.6.3.46) OR fatty-acyl-CoA-transporting ATPase (EC 3.6.3.47) OR alpha-factor-transporting ATPase (EC 3.6.3.48) OR Zn2+-exporting ATPase (EC 3.6.3.5) OR protein-secreting ATPase (EC 3.6.3.50) OR mitochondrial protein-transporting ATPase (EC 3.6.3.51) OR chloroplast protein-transporting ATPase (EC 3.6.3.52) OR Ag+-exporting ATPase (EC 3.6.3.53) OR H+-exporting ATPase (EC 3.6.3.6) OR Na+-exporting ATPase (EC 3.6.3.7) OR Ca2+-transporting ATPase (EC 3.6.3.8) OR Na+/K+-exchanging ATPase (EC 3.6.3.9) OR myosin ATPase (EC 3.6.4.1) OR non-chaperonin molecular chaperone ATPase (EC 3.6.4.10) OR nucleoplasmin ATPase (EC 3.6.4.11) OR DNA helicase (EC 3.6.4.12) OR RNA helicase (EC 3.6.4.13) OR dynein ATPase (EC 3.6.4.2) OR microtubule-severing ATPase (EC 3.6.4.3) OR vesicle-fusing ATPase (EC 3.6.4.6) OR peroxisome-assembly ATPase (EC 3.6.4.7) OR proteasome ATPase (EC 3.6.4.8) OR chaperonin ATPase (EC 3.6.4.9)
H2O + ATP => PPi + AMP + H+ (rxn00063; conditional)
ATP => PPi + cAMP (rxn00065; conditional)
  requires: Adenylate cyclase OR Adenylate cyclase (EC 4.6.1.1)
H2O + cAMP <=> AMP + H+ (rxn00140; conditional)
  requires: 3',5'-cyclic-nucleotide phosphodiesterase (EC 3.1.4.17) OR 3',5'-cyclic-AMP phosphodiesterase (EC 3.1.4.53)
H2O + ADP <=> Phosphate + AMP + H+ (rxn00092; conditional)
ATP + ADP + H+ <=> Phosphate + AppppA (rxn00096; conditional)
H2O + AppppA => 2 ADP + 2 H+ (rxn00095; conditional)
  requires: Bis(5'-nucleosyl)-tetraphosphatase, symmetrical (EC 3.6.1.41)
ATP + AMP <=> 2 ADP (rxn00097; conditional)
  requires: Adenylate kinase (EC 2.7.4.3)
H2O + Adenosine tetraphosphate <=> ATP + Phosphate + H+ (rxn00098; conditional)
H2O + AMP + H+ <=> NH3 + IMP (rxn00130; conditional)
H2O + IMP => Phosphate + Inosine (rxn00831; conditional)
  requires: 5'-nucleotidase (EC 3.1.3.5)
ATP + Inosine <=> ADP + H+ + IMP (rxn00835; conditional)
  requires: Inosine-guanosine kinase (EC 2.7.1.73)
H2O + IMP <=> FAICAR (rxn00832; conditional)
  requires: (IMP cyclohydrolase (EC 3.5.4.10) AND Phosphoribosylaminoimidazolecarboxamide formyltransferase (EC 2.1.2.3)) OR Phosphoribosylaminoimidazolecarboxamide formyltransferase [alternate form] OR IMP cyclohydrolase (EC 3.5.4.10) [alternate form]
10-Formyltetrahydrofolate + AICAR <=> Tetrahydrofolate + FAICAR (rxn03137; conditional)
  requires: IMP cyclohydrolase (EC 3.5.4.10) AND Phosphoribosylaminoimidazolecarboxamide formyltransferase (EC 2.1.2.3)
Glycine + 5-Formiminotetrahydrofolate <=> Tetrahydrofolate + Formiminoglycine (rxn01968; conditional)
10-Formyltetrahydrofolate + GAR <=> H+ + Tetrahydrofolate + N-Formyl-GAR (rxn03004; conditional)
  requires: Phosphoribosylglycinamide formyltransferase (EC 2.1.2.2) OR phosphoribosylglycinamide formyltransferase (EC 2.1.2.2)
H2O + ATP + L-Glutamine + N-Formyl-GAR => ADP + Phosphate + L-Glutamate + H+ + 5'-Phosphoribosylformylglycinamidine (rxn03084; conditional)
  requires: Phosphoribosylformylglycinamidine synthase, synthetase subunit (EC 6.3.5.3) AND Phosphoribosylformylglycinamidine synthase, glutamine amidotransferase subunit (EC 6.3.5.3) AND Phosphoribosylformylglycinamidine synthase, PurS subunit (EC 6.3.5.3)
H2O + AMP <=> ribose-5-phosphate + Adenine (rxn00131; conditional)
  requires: AMP nucleosidase (EC 3.2.2.4)
ATP + ribose-5-phosphate <=> AMP + H+ + PRPP (rxn00770; conditional)
  requires: Ribose-phosphate pyrophosphokinase (EC 2.7.6.1)
PPi + AICAR <=> PRPP + 5-Amino-4-imidazolecarboxyamide (rxn03039; conditional)
ATP + Formate + AICAR <=> ADP + Phosphate + FAICAR (rxn04784; conditional)
H2O + AMP => Phosphate + Adenosine (rxn00132; conditional)
  requires: 5'-nucleotidase (EC 3.1.3.5)
ATP + Adenosine <=> ADP + AMP + H+ (rxn00134; conditional)
  requires: putative Adenosine kinase (EC 2.7.1.20) OR Adenosine kinase (EC 2.7.1.20)
H2O + ApppA <=> ADP + AMP + 2 H+ (rxn00136; conditional)
  requires: bis(5'-adenosyl)-triphosphatase (EC 3.6.1.29)
PRPP + Adenine => PPi + AMP (rxn00139; conditional)
  requires: Adenine phosphoribosyltransferase (EC 2.4.2.7)
H2O + H+ + Adenine => NH3 + HYXN (rxn00926; conditional)
  requires: Adenine deaminase (EC 3.5.4.2)
H2O + NAD + HYXN <=> NADH + H+ + XAN (rxn01297; conditional)
  requires: Xanthine dehydrogenase, iron-sulfur cluster and FAD-binding subunit A (1.17.1.4) OR Periplasmic aromatic aldehyde oxidoreductase, FAD binding subunit YagS OR Xanthine dehydrogenase, molybdenum binding subunit (EC 1.17.1.4) OR Xanthine dehydrogenase, FAD binding subunit (EC 1.17.1.4) OR Xanthine dehydrogenase iron-sulfur subunit (EC 1.17.1.4)
H2O + NAD + XAN => NADH + H+ + Urate (rxn01522; conditional)
  requires: Xanthine dehydrogenase, iron-sulfur cluster and FAD-binding subunit A (1.17.1.4) OR Periplasmic aromatic aldehyde oxidoreductase, FAD binding subunit YagS OR (Xanthine dehydrogenase, molybdenum binding subunit (EC 1.17.1.4) AND Xanthine dehydrogenase iron-sulfur subunit (EC 1.17.1.4) AND Xanthine dehydrogenase, FAD binding subunit (EC 1.17.1.4))
H2O + O2 + Urate <=> H2O2 + 5-Hydroxyisourate (rxn01523; conditional)
  requires: Uricase (EC 1.7.3.3)
H2O + 5-Hydroxyisourate => H+ + 5-Hydroxy-2-oxo-4-ureido-2,5-dihydro-1H-imidazole-5-carboxylate (rxn04453; conditional)
ATP + Pyruvate <=> ADP + Phosphoenolpyruvate + H+ (rxn00148; conditional)
  requires: Pyruvate kinase (EC 2.7.1.40)
Pyruvate + GTP <=> GDP + Phosphoenolpyruvate + H+ (rxn00304; conditional)
Pyruvate + dATP <=> Phosphoenolpyruvate + H+ + dADP (rxn00840; conditional)
ATP + dADP <=> ADP + dATP (rxn00839; conditional)
  requires: Nucleoside diphosphate kinase (EC 2.7.4.6) OR nucleoside-diphosphate kinase (EC 2.7.4.6)
H2O + Acetyl adenylate <=> AMP + Acetate + 2 H+ (rxn00232; conditional)
H2O + GDP <=> Phosphate + H+ + GMP (rxn00236; conditional)
  requires: guanosine-diphosphatase (EC 3.6.1.42)
ATP + GMP <=> ADP + GDP (rxn00239; conditional)
  requires: Guanylate kinase (EC 2.7.4.8) OR guanylate kinase (EC 2.7.4.8)
ATP + GDP <=> ADP + GTP (rxn00237; conditional)
  requires: Nucleoside diphosphate kinase (EC 2.7.4.6) OR nucleoside-diphosphate kinase (EC 2.7.4.6)
H2O + GTP <=> Phosphate + GDP + H+ (rxn00241; conditional)
  requires: dynamin GTPase (EC 3.6.5.5) OR tubulin GTPase (EC 3.6.5.6) OR protein-synthesizing GTPase (EC 3.6.5.3)
AMP + NTP <=> ADP + NDP (rxn00240; conditional)
ATP + APS <=> ADP + 3-phosphoadenylylsulfate + H+ (rxn00361; conditional)
  requires: Adenylylsulfate kinase (EC 2.7.1.25)
H2O + 3-phosphoadenylylsulfate <=> Adenosine 3-5-bisphosphate + Sulfate + 2 H+ (rxn00359; conditional)
ATP + Sulfate + H+ <=> PPi + APS (rxn00379; conditional)
  requires: Sulfate adenylyltransferase, dissimilatory-type (EC 2.7.7.4) OR Sulfate adenylyltransferase subunit 2 (EC 2.7.7.4) OR Sulfate adenylyltransferase subunit 1 (EC 2.7.7.4)
H2O + Inosine 5'-tetraphosphate <=> Phosphate + H+ + ITP (rxn00516; conditional)
H2O + ITP <=> Phosphate + H+ + IDP (rxn00513; conditional)
ATP + IDP <=> ADP + ITP (rxn00515; conditional)
  requires: Nucleoside diphosphate kinase (EC 2.7.4.6) OR nucleoside-diphosphate kinase (EC 2.7.4.6)
H2O + ITP => PPi + H+ + IMP (rxn00514; conditional)
H2O + IMP <=> ribose-5-phosphate + HYXN (rxn00833; conditional)
ATP + NH3 + ribose-5-phosphate <=> ADP + Phosphate + H+ + 5-Phosphoribosylamine (rxn00774; conditional)
ATP + Glycine + 5-Phosphoribosylamine => ADP + Phosphate + H+ + GAR (rxn02895; conditional)
  requires: Phosphoribosylamine--glycine ligase (EC 6.3.4.13)
H2O + ADPribose => AMP + 2 H+ + ribose-5-phosphate (rxn00775; conditional)
  requires: ADP-ribose pyrophosphatase (EC 3.6.1.13)
H2O + ADPribose <=> AMP + 2 H+ + ribose-5-phosphate (rxn00775; gapfilling)
Ribose 1-phosphate <=> ribose-5-phosphate (rxn00778; conditional)
  requires: Phosphopentomutase (EC 5.4.2.7)
H2O + GppppG <=> GTP + 2 H+ + GMP (rxn00918; conditional)
H2O + GTP => PPi + H+ + GMP (rxn00301; conditional)
H2O + GMP => Phosphate + Guanosine (rxn00913; conditional)
  requires: 5'-nucleotidase (EC 3.1.3.5)
ATP + Guanosine <=> ADP + H+ + GMP (rxn00914; conditional)
  requires: Inosine-guanosine kinase (EC 2.7.1.73)
PRPP + Guanine => PPi + GMP (rxn00915; conditional)
  requires: Hypoxanthine-guanine phosphoribosyltransferase (EC 2.4.2.8) OR Xanthine-guanine phosphoribosyltransferase (EC 2.4.2.22)
H2O + H+ + Guanine => NH3 + XAN (rxn01225; conditional)
  requires: Guanine deaminase (EC 3.5.4.3)
H2O + O2 + XAN => H2O2 + Urate (rxn01524; conditional)
  requires: Xanthine oxidase (EC 1.17.3.2)
NADH + O2 + H+ + Urate => H2O + NAD + 5-Hydroxyisourate (rxn16356; gapfilling)
H2O + 5'-Benzoylphosphoadenosine <=> AMP + 2 H+ + Benzoate (rxn01036; conditional)
ATP + APS <=> Sulfate + AppppA (rxn01184; conditional)
H2O + AppppA <=> ATP + AMP + 2 H+ (rxn00133; conditional)
H2O + 5'-Butyrylphosphoinosine <=> 2 H+ + IMP + Butyrate (rxn01238; conditional)
H2O + NAD + IMP <=> NADH + H+ + XMP (rxn00834; conditional)
  requires: Inosine-5'-monophosphate dehydrogenase (EC 1.1.1.205) OR IMP dehydrogenase (EC 1.1.1.205)
ATP + NH3 + XMP <=> PPi + AMP + 2 H+ + GMP (rxn00916; conditional)
H2O + ADPribose <=> AMP + 2 H+ + Ribose 1-phosphate (rxn01375; conditional)
Ribose 1-phosphate <=> alpha-D-Ribose 5-phosphate (rxn15115; gapfilling)
ATP + alpha-D-Ribose 5-phosphate => AMP + H+ + PRPP (rxn15108; gapfilling)
PRPP + HYXN => PPi + IMP (rxn00836; conditional)
  requires: Hypoxanthine-guanine phosphoribosyltransferase (EC 2.4.2.8)
H2O + O2 + HYXN => H2O2 + XAN (rxn01298; conditional)
  requires: Xanthine oxidase (EC 1.17.3.2)
H2O + XAN <=> H+ + 5-Ureido-4-imidazole carboxylate (rxn01543; conditional)
H2O + 2 H+ + 5-Ureido-4-imidazole carboxylate <=> CO2 + NH3 + 5-Amino-4-imidazole carboxylate (rxn03323; conditional)
CO2 + Aminoimidazole <=> H+ + 5-Amino-4-imidazole carboxylate (rxn03235; conditional)
H2O + XppppX <=> 2 H+ + XMP + XTP (rxn02020; conditional)
H2O + ATP + L-Glutamine + XMP => PPi + AMP + L-Glutamate + 2 H+ + GMP (rxn00917; conditional)
  requires: GMP synthase [glutamine-hydrolyzing] (EC 6.3.5.2)
Carbamoylphosphate + Oxamate <=> Phosphate + Oxalurate (rxn02104; conditional)
NAD + Ureidoglycolate <=> NADH + H+ + Oxalurate (rxn02102; conditional)
  requires: Ureidoglycolate dehydrogenase (EC 1.1.1.154) OR ureidoglycolate dehydrogenase (EC 1.1.1.154)
H2O + 2 H+ + Ureidoglycolate => CO2 + 2 NH3 + Glyoxalate (rxn00327; conditional)
  requires: Ureidoglycolate hydrolase (EC 3.5.3.19)
Ureidoglycolate <=> Glyoxalate + Urea (rxn00562; conditional)
ATP + dIDP <=> ADP + dITP (rxn02517; conditional)
  requires: nucleoside-diphosphate kinase (EC 2.7.4.6)
H2O + dITP => PPi + H+ + dIMP (rxn02518; conditional)
H2O + 2',3'-Cyclic AMP => H+ + 3'-AMP (rxn02521; conditional)
  requires: 2',3'-cyclic-nucleotide 2'-phosphodiesterase (EC 3.1.4.16)
H2O + 3'-AMP => Phosphate + Adenosine (rxn01139; conditional)
H2O + Adenosine <=> D-Ribose + Adenine (rxn00927; conditional)
  requires: Inosine-uridine preferring nucleoside hydrolase (EC 3.2.2.1)
Phosphate + Adenosine <=> Adenine + Ribose 1-phosphate (rxn01138; conditional)
  requires: Purine nucleoside phosphorylase (EC 2.4.2.1) OR Xanthosine phosphorylase (EC 2.4.2.1) OR purine-nucleoside phosphorylase (EC 2.4.2.1)
Phosphate + Inosine <=> HYXN + Ribose 1-phosphate (rxn01358; conditional)
  requires: Purine nucleoside phosphorylase (EC 2.4.2.1) OR Xanthosine phosphorylase (EC 2.4.2.1) OR purine-nucleoside phosphorylase (EC 2.4.2.1)
H2O + Inosine <=> D-Ribose + HYXN (rxn01299; conditional)
  requires: Inosine-uridine preferring nucleoside hydrolase (EC 3.2.2.1)
H2O + Guanosine <=> D-Ribose + Guanine (rxn01226; conditional)
  requires: Inosine-uridine preferring nucleoside hydrolase (EC 3.2.2.1)
Phosphate + Deoxyguanosine <=> Guanine + deoxyribose-1-phosphate (rxn01446; conditional)
  requires: Purine nucleoside phosphorylase (EC 2.4.2.1) OR Xanthosine phosphorylase (EC 2.4.2.1) OR purine-nucleoside phosphorylase (EC 2.4.2.1)
Phosphate + Guanosine <=> Guanine + Ribose 1-phosphate (rxn01548; conditional)
  requires: Purine nucleoside phosphorylase (EC 2.4.2.1) OR Xanthosine phosphorylase (EC 2.4.2.1) OR purine-nucleoside phosphorylase (EC 2.4.2.1)
Phosphate + Xanthosine <=> XAN + Ribose 1-phosphate (rxn01649; conditional)
  requires: Purine nucleoside phosphorylase (EC 2.4.2.1) OR Xanthosine phosphorylase (EC 2.4.2.1) OR purine-nucleoside phosphorylase (EC 2.4.2.1)
PRPP + XAN => PPi + XMP (rxn01544; conditional)
  requires: Hypoxanthine-guanine phosphoribosyltransferase (EC 2.4.2.8) OR Xanthine-guanine phosphoribosyltransferase (EC 2.4.2.22) OR Xanthine phosphoribosyltransferase (EC 2.4.2.22)
H2O + Xanthosine <=> D-Ribose + XAN (rxn01545; conditional)
  requires: Inosine-uridine preferring nucleoside hydrolase (EC 3.2.2.1)
Formiminoglycine <=> H2O + Imidazolone (rxn02827; conditional)
H+ + 5'-Phosphoribosyl-4-carboxy-5-aminoimidazole => CO2 + AIR (rxn02938; conditional)
  requires: (Phosphoribosylaminoimidazole carboxylase ATPase subunit (EC 4.1.1.21) AND Phosphoribosylaminoimidazole carboxylase catalytic subunit (EC 4.1.1.21)) OR Phosphoribosylaminoimidazole carboxylase ATPase subunit (EC 4.1.1.21) OR Phosphoribosylaminoimidazole carboxylase catalytic subunit (EC 4.1.1.21)
ATP + 5'-Phosphoribosylformylglycinamidine <=> ADP + Phosphate + H+ + AIR (rxn02937; conditional)
  requires: Phosphoribosylformylglycinamidine cyclo-ligase (EC 6.3.3.1) OR phosphoribosylformylglycinamidine cyclo-ligase (EC 6.3.3.1)
ATP + L-Aspartate + 5'-Phosphoribosyl-4-carboxy-5-aminoimidazole => ADP + Phosphate + 2 H+ + SAICAR (rxn03147; conditional)
  requires: Phosphoribosylaminoimidazole-succinocarboxamide synthase (EC 6.3.2.6)
SAICAR <=> Fumarate + AICAR (rxn03136; conditional)
  requires: Adenylosuccinate lyase (EC 4.3.2.2) OR adenylosuccinate lyase (EC 4.3.2.2)
H2O + Aminoimidazole <=> NH3 + Imidazolone (rxn03234; conditional)
  requires: aminoimidazolase (EC 3.5.4.8)
H2O + 2',3'-Cyclic GMP => H+ + Gp (rxn03483; conditional)
  requires: 2',3'-cyclic-nucleotide 2'-phosphodiesterase (EC 3.1.4.16)
H2O + Gp => Phosphate + Guanosine (rxn01549; conditional)
H2O + Guanosine <=> Guanine + beta-D-Ribofuranose (rxn15229; gapfilling)
H2O + Ureidoglycine <=> NH3 + Ureidoglycolate (rxn03842; conditional)
  requires: Allantoate amidohydrolase (EC 3.5.3.9)
H+ + 5-phosphoribosyl-5-carboxyaminoimidazole <=> 5'-Phosphoribosyl-4-carboxy-5-aminoimidazole (rxn05115; conditional)
ATP + H2CO3 + AIR <=> ADP + Phosphate + 2 H+ + 5-phosphoribosyl-5-carboxyaminoimidazole (rxn05114; conditional)
ADP + trdrd => H2O + dADP + trdox (rxn05231; conditional)
  requires: Ribonucleotide reductase of class Ia (aerobic), beta subunit (EC 1.17.4.1) OR (Ribonucleotide reductase of class Ib (aerobic), beta subunit (EC 1.17.4.1) AND Ribonucleotide reduction protein NrdI AND Ribonucleotide reductase of class Ib (aerobic), alpha subunit (EC 1.17.4.1)) OR Ribonucleotide reductase of class Ia (aerobic), alpha subunit (EC 1.17.4.1)
ATP + dAMP <=> ADP + dADP (rxn01127; conditional)
  requires: Adenylate kinase (EC 2.7.4.3)
ATP + trdrd => H2O + dATP + trdox (rxn05232; conditional)
  requires: Ribonucleotide reductase of class III (anaerobic), large subunit (EC 1.17.4.2) OR ribonucleoside-triphosphate reductase (EC 1.17.4.2)
GDP + trdrd => H2O + dGDP + trdox (rxn05233; conditional)
  requires: Ribonucleotide reductase of class Ia (aerobic), beta subunit (EC 1.17.4.1) OR (Ribonucleotide reductase of class Ib (aerobic), beta subunit (EC 1.17.4.1) AND Ribonucleotide reduction protein NrdI AND Ribonucleotide reductase of class Ib (aerobic), alpha subunit (EC 1.17.4.1)) OR Ribonucleotide reductase of class Ia (aerobic), alpha subunit (EC 1.17.4.1)
ATP + dGDP <=> ADP + dGTP (rxn01353; conditional)
  requires: Nucleoside diphosphate kinase (EC 2.7.4.6) OR nucleoside-diphosphate kinase (EC 2.7.4.6)
H2O + dGTP => PPi + H+ + dGMP (rxn01351; conditional)
H2O + dGMP => Phosphate + Deoxyguanosine (rxn01445; conditional)
  requires: 5'-nucleotidase (EC 3.1.3.5)
ATP + Deoxyguanosine <=> ADP + H+ + dGMP (rxn01444; conditional)
  requires: (Deoxyguanosine kinase (EC 2.7.1.113) AND Deoxyadenosine kinase (EC 2.7.1.76)) OR deoxyguanosine kinase (EC 2.7.1.113)
ATP + dGMP <=> ADP + dGDP (rxn01509; conditional)
  requires: Guanylate kinase (EC 2.7.4.8) OR guanylate kinase (EC 2.7.4.8)
Pyruvate + dGTP <=> Phosphoenolpyruvate + H+ + dGDP (rxn01354; conditional)
Phosphate + Urate-3-ribonucleoside <=> Urate + Ribose 1-phosphate (rxn06205; conditional)
H2O + AMP <=> Adenine + alpha-D-Ribose 5-phosphate (rxn15018; gapfilling)
ATP + NH3 + alpha-D-Ribose 5-phosphate => ADP + Phosphate + H+ + 5-Phosphoribosylamine (rxn15112; gapfilling)
H2O + Guanosine 3',5'-bis(diphosphate) => PPi + GDP + H+ (rxn00242; conditional)
  requires: Guanosine-3',5'-bis(diphosphate) 3'-pyrophosphohydrolase (EC 3.1.7.2)
ATP + GTP <=> AMP + Guanosine 5'-triphosphate,3'-diphosphate (rxn00303; conditional)
  requires: GTP pyrophosphokinase (EC 2.7.6.5), (p)ppGpp synthetase I OR GTP pyrophosphokinase (EC 2.7.6.5), (p)ppGpp synthetase II OR GTP pyrophosphokinase (EC 2.7.6.5)
H2O + Guanosine 5'-triphosphate,3'-diphosphate => Phosphate + H+ + Guanosine 3',5'-bis(diphosphate) (rxn02449; conditional)
  requires: Guanosine-5'-triphosphate,3'-diphosphate pyrophosphatase (EC 3.6.1.40)
GTP <=> PPi + cGMP (rxn00307; conditional)
H2O + cGMP <=> H+ + GMP (rxn00920; conditional)
  requires: 3',5'-cyclic-nucleotide phosphodiesterase (EC 3.1.4.17)
H2O + IDP <=> Phosphate + H+ + IMP (rxn00706; conditional)
NADPH + 2 H+ + GMP => NADP + NH3 + IMP (rxn00837; conditional)
  requires: GMP reductase (EC 1.7.1.7)
H2O + H+ + Adenosine => NH3 + Inosine (rxn01137; conditional)
  requires: Adenosine deaminase (EC 3.5.4.4)
H2O + Inosine <=> HYXN + beta-D-Ribofuranose (rxn15248; gapfilling)
Phosphate + Deoxyinosine <=> HYXN + deoxyribose-1-phosphate (rxn01985; conditional)
  requires: Purine nucleoside phosphorylase (EC 2.4.2.1) OR Xanthosine phosphorylase (EC 2.4.2.1) OR purine-nucleoside phosphorylase (EC 2.4.2.1)
Phosphate + Deoxyadenosine <=> Adenine + deoxyribose-1-phosphate (rxn01859; conditional)
  requires: Purine nucleoside phosphorylase (EC 2.4.2.1) OR Xanthosine phosphorylase (EC 2.4.2.1) OR purine-nucleoside phosphorylase (EC 2.4.2.1)
H2O + dGTP <=> Deoxyguanosine + Triphosphate (rxn01352; conditional)
  requires: Deoxyguanosinetriphosphate triphosphohydrolase (EC 3.1.5.1)
H2O + dAMP => Phosphate + Deoxyadenosine (rxn01507; conditional)
  requires: 5'-nucleotidase (EC 3.1.3.5)
ATP + Deoxyadenosine <=> ADP + H+ + dAMP (rxn01508; conditional)
  requires: Deoxyguanosine kinase (EC 2.7.1.113) AND Deoxyadenosine kinase (EC 2.7.1.76)
H2O + H+ + Deoxyadenosine => NH3 + Deoxyinosine (rxn01858; conditional)
  requires: Adenosine deaminase (EC 3.5.4.4)
H2O + XMP => Phosphate + Xanthosine (rxn01961; conditional)
  requires: 5'-nucleotidase (EC 3.1.3.5)
H2O + Xanthosine <=> XAN + beta-D-Ribofuranose (rxn15307; gapfilling)
H2O + XTP => PPi + H+ + XMP (rxn01962; conditional)
NADP + Ureidoglycolate <=> NADPH + H+ + Oxalurate (rxn02103; conditional)
  requires: Ureidoglycolate dehydrogenase (EC 1.1.1.154) OR ureidoglycolate dehydrogenase (EC 1.1.1.154)
GTP + trdrd => H2O + dGTP + trdox (rxn05234; conditional)
  requires: Ribonucleotide reductase of class III (anaerobic), large subunit (EC 1.17.4.2) OR ribonucleoside-triphosphate reductase (EC 1.17.4.2)
H2O + IMP <=> HYXN + alpha-D-Ribose 5-phosphate (rxn15147; gapfilling)
H2O + Adenosine <=> Adenine + beta-D-Ribofuranose (rxn15162; gapfilling)